C-MYC pathway

Organism: Homo sapiens
Source: NCI-Nature Pathway Interaction Database myc_pathway

Steps (the source gives no order; links and order are inferred where one step's product is used by another):

Reaction 1
Inputs: MYC/Max {form 5}
Outputs: MYC/Max {form 3}
Location: nucleus
Where:
  MYC/Max {form 5} = complex of MYC, Max
  MYC/Max {form 3} = complex of Max, MYC {O-phospho-L-serine at 62}
Next: step 11, step 12, step 13, step 14, step 5, step 15, step 2, step 16, step 7, step 9

Reaction 2
Inputs: MYC/Max {form 3}
Outputs: MYC/Max {form 1}
Location: nucleus
Catalyst: Axin1/GSK3beta/PIN1/PP2A-B56alpha
Where:
  MYC/Max {form 1} = complex of Max, MYC {O-phospho-L-threonine at 58}
  Axin1/GSK3beta/PIN1/PP2A-B56alpha = complex of PP2A B56alpha (PPP2R5A), Axin1, GSK3beta, PPP2CA, PIN1
References, PMID: 11018017, 15048125, 14563837, 16537924, 19131971
Next: step 3

Reaction 3
Inputs: MYC/Max {form 1} [nucleus]
Outputs: MYC/Max {form 2} [nucleolus]
Catalyst: Fbw7-gamma (FBXW7)
Where:
  MYC/Max {form 2} = complex of MYC {ubiquitination, O-phospho-L-threonine at 58}, Max
References, PMID: 15150404, 15103331
Next: step 4

Reaction 4
Inputs: MYC/Max {form 2} [nucleolus]
Outputs: MYC/Max {form 1} [nucleus]
Catalyst: Fbw7-alpha/USP28
References, PMID: 17558397
Next: step 3

Reaction 5: Complex assembly
Inputs: TRRAP/TIP60 + TIP49A/TIP49B + BAF53 (ACTL6A) + MYC/Max {form 3}
Outputs: MYC/Max/TRRAP/TIP60/TIP49A/TIP49B/BAF53
Location: nucleus
Where:
  TRRAP/TIP60 = complex of TIP60 (KAT5), TRRAP
  TIP49A/TIP49B = complex of TIP49B (RUVBL2), TIP49A (RUVBL1)
  MYC/Max/TRRAP/TIP60/TIP49A/TIP49B/BAF53 = complex of BAF53 (ACTL6A), TIP49A (RUVBL1), Max, TIP49B (RUVBL2), TRRAP, TIP60 (KAT5), MYC {O-phospho-L-serine at 62}
References, PMID: 12776177, 10882073
Next: step 6

Reaction 6: Complex assembly
Inputs: MYC/Max/TRRAP/TIP60/TIP49A/TIP49B/BAF53
Location: nucleus

Reaction 7: Complex assembly
Inputs: core mediator complex + STAF65G (SUPT7L) + MYC/Max {form 3} + TAF12 + SPT3 (SUPT3H) + TRRAP/GCN5 + TAF9 + TAF10
Outputs: MYC/Max/TRRAP/GCN5/STAF65G/SPT3/TAF9/TAF10/TAF12/core Mediator
Location: nucleus
Where:
  TRRAP/GCN5 = complex of GCN5 (KAT2A), TRRAP
  MYC/Max/TRRAP/GCN5/STAF65G/SPT3/TAF9/TAF10/TAF12/core Mediator = complex of TAF10, Max, GCN5 (KAT2A), core mediator complex, TRRAP, TAF12, SPT3 (SUPT3H), STAF65G (SUPT7L), MYC {O-phospho-L-serine at 62}, TAF9
References, PMID: 10611234, 9708738, 12660246, 17967894, 11445536
Next: step 8

Reaction 8: Complex assembly
Inputs: MYC/Max/TRRAP/GCN5/STAF65G/SPT3/TAF9/TAF10/TAF12/core Mediator
Location: nucleus

Reaction 9: Complex assembly
Inputs: MYC/Max {form 3} + positive transcription elongation factor complex b
Outputs: MYC/Max/P-TEFb
Location: nucleus
Where:
  MYC/Max/P-TEFb = complex of Max, positive transcription elongation factor complex b, MYC {O-phospho-L-serine at 62}
References, PMID: 12177005, 11673469
Next: step 10

Reaction 10: Complex assembly
Inputs: MYC/Max/P-TEFb
Location: nucleus

Reaction 11: Complex assembly
Inputs: MYC/Max {form 3} [nucleus] + p14ARF (CDKN2A)
Outputs: MYC/Max/p14ARF [nucleolus]
Where:
  MYC/Max/p14ARF = complex of p14ARF (CDKN2A), Max, MYC {O-phospho-L-serine at 62}
References, PMID: 15199070, 15361884

Reaction 12: Complex assembly
Inputs: MYC/Max {form 3}
Location: nucleus

Reaction 13: Complex assembly
Inputs: MYC/Max {form 3} [nucleus] + DNA replication preinitiation complex
Outputs: MYC/Max/DNA replication preinitiation complex {active} [nucleus]
Where:
  MYC/Max/DNA replication preinitiation complex {active} = complex of DNA replication preinitiation complex, Max, MYC {O-phospho-L-serine at 62}
References, PMID: 17597761

Reaction 14: Complex assembly
Inputs: MYC/Max {form 3} [nucleus] + PML4
Outputs: MYC/Max/PML4 {inactive} [nucleus]
Where:
  MYC/Max/PML4 {inactive} = complex of Max, PML4, MYC {O-phospho-L-serine at 62}
References, PMID: 17146439

Reaction 15
Inputs: MYC/Max {form 3}
Outputs: MYC/Max {form 4}
Location: nucleus
Catalyst: SKP2
Where:
  MYC/Max {form 4} = complex of Max, MYC {ubiquitination, O-phospho-L-serine at 62}
References, PMID: 12769843, 12769844

Reaction 16: Complex assembly
Inputs: MYC/Max {form 3} [nucleus] + HBP1
Outputs: MYC/Max/HBP1 {inactive} [nucleus]
Where:
  MYC/Max/HBP1 {inactive} = complex of Max, HBP1, MYC {O-phospho-L-serine at 62}
References, PMID: 20008325

Reaction 17: Complex assembly
Inputs: MIZ-1 (ZBTB17) [cytoplasm] + MYC/Max {form 5} [nucleus]
Outputs: MYC/Max/MIZ-1 [nucleus]
Where:
  MYC/Max/MIZ-1 = complex of MYC, Max, MIZ-1 (ZBTB17)
References, PMID: 9312026, 9927431
Next: step 18

Reaction 18: Complex assembly
Inputs: MYC/Max/MIZ-1
Location: nucleus

Reaction 19: Complex assembly
Inputs: MYC/Max {form 5} [nucleus]
Outputs: MYC {inactive, O-phospho-L-threonine at 358, O-phospho-L-serine at 373, O-phospho-L-threonine at 400} + Max
Catalyst: PAK2 {active}
Positive regulators: the process response to stress
References, PMID: 14749374

Reaction 20: Complex assembly
Inputs: MYC/Max {form 5}
Location: nucleus

Genes (25): ACTL6A, AXIN1, CDKN2A, FBXW7, GSK3B, HBP1, KAT2A, KAT5, MAX, MYC, PAK2, PIN1, PML, PPP2CA, PPP2R5A, RUVBL1, RUVBL2, SKP2, SUPT3H, SUPT7L, TAF10, TAF12, TAF9, TRRAP, ZBTB17